SDD3 (SGD:S000005458)
GO-CAM causal activity model. Organism: Saccharomyces cerevisiae S288C.

Annotated activities:
- SDD3 has no recorded biological process [no data found: GO_REF:0000015]
- SDD3 has zinc ion binding [automatically integrated combinatorial: PMID 30358795]
Other statements:
- SDD3 (located in cytoplasm) [high throughput direct assay: PMID 14562095]